Chaf1a: innate immunity interactions
Curated in InnateDB. Organism: Mus musculus.

Tet2 interacts with Chaf1a (physical association). coimmunoprecipitation, dendritic cell, bone marrow, PMID 26287468